A KEGG ortholog group

Pathways:
  Sphingolipid signaling pathway (map04071)
  Neuroactive ligand-receptor interaction (map04080)

Diseases:
  Deafness, autosomal recessive (H00605)

Functional classification:
  KEGG Orthology (KO) > Brite Hierarchies > Protein families: signaling and cellular processes > G protein-coupled receptors
  G protein-coupled receptors > Rhodopsin family > Lipid > Sphingolipid

Name of this ortholog: sphingosine 1-phosphate receptor 2
KEGG ortholog K04292
Symbol: S1PR2, EDG5

Genes in model organisms:
  Homo sapiens (human): S1PR2
  Mus musculus (house mouse): S1pr2
  Rattus norvegicus (rat): S1pr2
  Danio rerio (zebrafish): s1pr2

Cross-references:
  GO: 0038036

References:
  An S et al. Sphingosine 1-phosphate-induced cell proliferation, survival, and related signaling events mediated by G protein-coupled receptors Edg3 and Edg5. J Biol Chem 275:288-96 (2000) doi:10.1074/jbc.275.1.288
